An integrated view of receptor-initiated nuclear Ca2+ signals in cardiomyocyte
An integrated mechanism of cardiomyocyte nuclear Ca2+ signaling. Cristián Ibarra, et al. J Mol Cell Cardiol. ;75:40-48. PMC4626248, F2

An integrated view of receptor-initiated nuclear Ca2+ signals in cardiomyocyte. Different agonists can activate receptors located in the sarcolemma (1 and 3) or intracellular receptors (2). Pathway 1: Perinuclear receptors located in deep T-tubules can lead to PLC-dependent InsP3 generation in peri/nuclear compartments. Pathway 2: Intracellular receptors can be activated by lipophilic ligands (steroid hormones) or endocytosed ligands, leading to PLC-dependent InsP3 generation in peri/nuclear compartments. Pathway 3: Receptors located in peripheral sarcolemma lead to generation of InsP3 and its diffusion into the nucleus triggers nuclear Ca2+ signals.

Text mining of the figure suggests these Homo sapiens genes: PLCB1, PLCG1, PLCB4, PLCE1, PLCD1, PLCG2, PLCD3, PLCB2, PLCB3, PLCD4, PLCZ1
